# NtcA regulon

Organism: Prochlorococcus marinus str. MIT 9313
Source: RegPrecise 3
Regulator type: Transcription factor
Regulation mode: activator
Size: 7 genes in 3 operons
Method: comparative genomics reconstruction; positions are relative to the first gene's start codon

Regulated operons:
Operon urtA-urtB-urtC-urtD-urtE
  Sites: TGTTGCAACAGCTACC at -146 (score 4); TGTATCATTCACTACA at -95 (score 4.7)
  urtA (PMT2229): Urea ABC transporter, substrate-binding protein
  urtB (PMT2228): Urea ABC transporter, permease protein 1
  urtC (PMT2227): Urea ABC transporter, permease protein 2
  urtD (PMT2226): Urea ABC transporter, ATP-binding protein 1
  urtE (PMT2225): Urea ABC transporter, ATP-binding protein 2
Operon amt1
  Site: TGTAACAAAATGAACT at -160 (score 3.8)
  amt1 (PMT1853): ammonium transporter
Operon glnA
  Site: GGTACCTGTTGCTACA at -79 (score 4.2)
  glnA (PMT0601): glutamine synthetase, type I

Biological process: Nitrogen assimilation
Effector: 2-oxoglutarate
Regulator family: CRP
Regulator locus tag: PMT1831
Regulog: NtcA - Cyanobacteria
